Reaction: O2 + Reduced acceptor + Estradiol-17beta <-> H2O + Acceptor + 6beta-Hydroxyestradiol-17beta (SABIO-RK)